Ortholog: YY1-associated factor 2
KEGG ortholog K11468
Symbol: YAF2

[Pathways]
Polycomb repressive complex (map03083)

[Functional classification]
KEGG Orthology (KO) > Brite Hierarchies > Protein families: genetic information processing > Chromosome and associated proteins
Chromosome and associated proteins > Eukaryotic type > Histone modification proteins > Polycomb repressive complex (PRC) and associated proteins > Noncanonical PRC1 (PRC1.1)
Chromosome and associated proteins > Eukaryotic type > Histone modification proteins > Polycomb repressive complex (PRC) and associated proteins > Noncanonical PRC1 (PRC1.3/1.5)
Chromosome and associated proteins > Eukaryotic type > Histone modification proteins > Polycomb repressive complex (PRC) and associated proteins > Noncanonical PRC1 (PRC1.6)

[Genes in model organisms]
Homo sapiens (human): YAF2
Mus musculus (house mouse): Yaf2
Drosophila melanogaster (fruit fly): RYBP
Rattus norvegicus (rat): Yaf2
Danio rerio (zebrafish): yaf2

[References]
Bannasch D et al. Functional interaction of Yaf2 with the central region of MycN. Oncogene 20:5913-9 (2001) doi:10.1038/sj.onc.1204747
